# RAP1B (RAP1B, member of RAS oncogene family)

Organism: Bos taurus
Source: PhosphoSitePlus regulatory sites

Modified sites with a known effect (2):
- S179 phosphorylation: PGKARKKsSCQLL__ | function: intracellular localization; activity, inhibited | process: cell motility, induced | protein binding: RASSF5 (disrupted) | note: 1) Cytosolic relocalization of Rap1 is phosphorylation dependent. 2) Rap1 phosphorylation is necessary for cell migration. 3) Binding of Rap1 to RapL is decreased by PKA-dependent phosphorylation of S180. | PMID 23946483
- S180 phosphorylation: GKARKKSsCQLL___ | function: intracellular localization; activity, inhibited | process: cell motility, induced | protein binding: RASSF5 (disrupted) | note: 1) Cytosolic relocalization of Rap1 is phosphorylation dependent. 2) Rap1 phosphorylation is necessary for cell migration. 3) Binding of Rap1 to RapL is decreased by PKA-dependent phosphorylation of S180. | PMID 23946483

Protein type: G protein; G protein, monomeric; G protein, monomeric, Ras
UniProt: P61223
